Participants:
- benzoyl phosphate [benzoyl phosphate(2-)]: CHEBI:747571; formula C7H5O5P, charge -2
- H2O [water]: CHEBI:15377; formula H2O, charge 0; SMILES O
- benzoate: CHEBI:16150; formula C7H5O2, charge -1; SMILES O=C([O-])c1ccccc1
- phosphate [hydrogenphosphate]: CHEBI:43474; formula HO4P, charge -2; SMILES O=P([O-])([O-])O
- H(+) [hydron]: CHEBI:15378; formula H, charge 1; SMILES [H+]
Status: approved, chemically balanced.

Literature: PMID:4305161, PMID:4344156, PMID:8268218

These participants make up RHEA:87167: benzoyl phosphate + H2O = benzoate + phosphate + H(+)
Cross-references: KEGG R01421
Specific form of: an acyl phosphate + H2O = a carboxylate + phosphate + H(+) (RHEA:14965)
